# LTPG1, glycosylphosphatidylinositol-anchored lipid protein transfer 1 (Arabidopsis thaliana)

Lipid-related gene in the LIPID MAPS Proteome Database (LMP010659). Gene ID 839688. UniProt Q9C7F7.

Synonyms: F13K9.6; F13K9_6; glycosylphosphatidylinositol-anchored lipid protein transfer 1; LTPG1
Alternate names: glycosylphosphatidylinositol-anchored lipid protein transfer 1
Summary: Encodes LTPG1, a lipid transfer protein with a predicted GPI (glycosylphosphatidylinositol)-anchor domain. Localized in the plasma membrane. Disruption of the LTPG1 gene causes alterations of cuticular lipid composition, but no significant changes on total wax and cutin monomer loads are seen.
Disruption Phenotype: Reduced cuticular wax load on the stem surface and in silique walls, with altered cuticular lipid composition (especially C29 alkane) associated with diffuse cuticular layer structure. Increased number of plastoglobules in the stem cortex and leaf mesophyll cells, protrusions of the cytoplasm into the vacuole in the epidermis, and enhanced susceptibility to infection by the necrotrophic fungal pathogen Alternaria brassicicola. {ECO:0000269 PubMed:19321705, ECO:0000269 PubMed:19366900, ECO:0000269 PubMed:22891199}.
Function: Lipid transfer protein that, together with LTPG2, binds to lipids and functions as a component of the cuticular lipid export machinery that performs extensive export of intracellular lipids (e.g. C29 alkane) from epidermal cells to the surface to build the cuticular wax layer and silique walls. Involved in the establishment of resistance to the necrotrophic fungal pathogen Alternaria brassicicola. {ECO:0000269 PubMed:19321705, ECO:0000269 PubMed:19366900, ECO:0000269 PubMed:22891199}.
Ptm: O-glycosylated on hydroxyprolines; noncontiguous hydroxylproline residues are glycosylated with arabinogalactan. {ECO:0000250}.
Similarity: Belongs to the plant LTP family. {ECO:0000305}.
Subcellular Location: Cell membrane; Lipid-anchor, GPI-anchor. Secreted, cell wall. Endoplasmic reticulum. Golgi apparatus. Note=Targeted to the plasma membrane via the vesicular trafficking system. Localized to the plasma membrane on all faces of epidermal cells. Also detected in the periclinal cell wall. In young meristematic cells, observed in plasma membrane and in puncta resembling the Golgi.
Tissue Specificity: Up-regulated in the epidermis of stems and leaves. Expressed in the epidermis, stem cortex, vascular bundles and mesophyll cells in root tips, seedlings, leaves, caulines, flowers, siliques, pollen, and early-developing seeds. {ECO:0000269 PubMed:16299169, ECO:0000269 PubMed:19321705}.
GO function: lipid binding (IDA)
GO process: cuticle development (IMP); defense response to fungus (IMP); lipid transport (IMP)
GO component: anchored component of membrane (TAS); anchored component of plasma membrane (IDA); endoplasmic reticulum (IDA); extracellular region (IEA); Golgi apparatus (IEA); plant-type cell wall (IDA); plasma membrane (IDA)
Domains: Bifunctional inhibitor/plant lipid transfer protein/seed storage helical domain